Caption: Insulin signaling pathway mediating glucose uptake. Insulin binds to its receptor (IR) and activates its tyrosine kinase activity. IR catalyzes the phosphorylation of tyrosine residue of IRS-1 protein, which in turn activates PI3K. Subsequently, PI3K metabolizes PIP2 to PIP3, leading to PDK1 activation. PDK1 activates Akt by phosphorylation on threonine residue. Activated Akt inhibits AS160 protein. Under basal condition, AS160 hydrolyses Rab-GTP to its inactive form Rab-GDP via its Rab GAP domain. Inhibition of AS160 by Akt promotes the translocation of GLUT-4 transport vesicles to the cell plasma membrane, allowing glucose uptake.
Paper: Links between Insulin Resistance and Periodontal Bacteria: Insights on Molecular Players and Therapeutic Potential of Polyphenols. Katy Thouvenot, et al. Biomolecules. 2022 Mar;12(3):378. PMC8945445, F1
Pathway figure: Links between Insulin Resistance and Periodontal Bacteria: Insights on Molecular Players and Therapeutic Potential of Polyphenols
